A KEGG ortholog group

Reactions catalysed
- S-Adenosyl-L-homocysteine + H2O <=> S-Inosyl-L-homocysteine + Ammonia (R00193)
- 5'-Methylthioadenosine + H2O <=> 5'-S-Methyl-5'-thioinosine + Ammonia (R09660)

Pathways
- Cysteine and methionine metabolism (map00270)
- Metabolic pathways (map01100)

Functional classification
- Enzymes > 3. Hydrolases > 3.5  Acting on carbon-nitrogen bonds, other than peptide bonds > 3.5.4  In cyclic amidines > 3.5.4.28  S-adenosylhomocysteine deaminase
- Enzymes > 3. Hydrolases > 3.5  Acting on carbon-nitrogen bonds, other than peptide bonds > 3.5.4  In cyclic amidines > 3.5.4.31  S-methyl-5'-thioadenosine deaminase

The ortholog described above: 5-methylthioadenosine/S-adenosylhomocysteine deaminase
KEGG ortholog K12960
Symbol: mtaD
EC: 3.5.4.31, 3.5.4.28

Genes in model organisms
- Pseudomonas aeruginosa PAO1: PA3170

Cross-references
- COG: COG0402
- GO: 0050270

References
- Hermann JC et al. Structure-based activity prediction for an enzyme of unknown function. Nature 448:775-9 (2007) doi:10.1038/nature05981
- Miller D et al. Identification of a 5'-deoxyadenosine deaminase in Methanocaldococcus jannaschii and its possible role in recycling the radical S-adenosylmethionine enzyme reaction product 5'-deoxyadenosine. J Bacteriol 196:1064-72 (2014) PMID:24375099 [EC:3.5.4.41]
